Curated chemical-gene interactions, Comparative Toxicogenomics Database
Organism: Homo sapiens

The compound results in increased expression of protein:
- BAX, CANX, CDKN1A, CDKN1B, EIF2AK3, ERN1, ERO1A, TP53 (PMID 29693262)
- DDIT3, HSPA5, PPP1R15A (PMID 23892893)

The compound results in decreased expression of protein:
- BCL2, CDH1, CDH2, SNAI1, SNAI2, VIM (PMID 29693262)
- SREBF1 (PMID 35430252)

The compound results in increased activity of protein:
- CASP3, CASP7 (PMID 27434122)
- CASP9 (PMID 29693262)

The compound results in increased cleavage of protein:
- CASP3, PARP1 (PMID 23892893)

The compound results in increased stability of protein:
- CCNE1, MCL1 (PMID 23892893)

The compound results in decreased expression of mRNA:
- FASN, SCD (PMID 35430252)

The compound results in decreased metabolism of protein:
- NFKB2 (PMID 28190248)

The compound results in decreased activity of protein:
- VCP (PMID 23892893)

The compound results in increased ubiquitination of protein:
- VCP (PMID 27105284)

Interactions in context:
- the compound promotes the reaction [AMFR protein binds to VCP protein] (PMID 27105284)
- the compound promotes the reaction [FAF1 protein binds to VCP protein] (PMID 27105284)
- the compound promotes the reaction [FAF2 protein binds to VCP protein] (PMID 27105284)
- the compound inhibits the reaction [IL6 protein results in increased expression of KLK3 protein] (PMID 29693262)
- the compound promotes the reaction [NPLOC4 protein binds to VCP protein] (PMID 27105284)
- the compound promotes the reaction [UFD1 protein binds to VCP protein] (PMID 27105284)
- VCP gene SNP results in decreased susceptibility to the compound (PMID 27105284)
- VCP protein mutant form results in decreased susceptibility to the compound (PMID 27105284)

Effects on cell and tissue processes:
- the compound results in increased activation of cysteine-type endopeptidase activity involved in apoptotic process, in Lung, Cell Line, Tumor (PMID 27434122)
- the compound results in increased negative regulation of cell migration, in Pancreas, Cell Line, Tumor (PMID 29693262)
- the compound results in increased negative regulation of cell migration, in Lung, Cell Line, Tumor (PMID 27434122)
- the compound results in increased negative regulation of cell population proliferation, in Lung, Cell Line, Tumor (PMID 27434122)
- the compound results in increased negative regulation of cell population proliferation, in Colon, HCT116 Cells (PMID 23892893)
- the compound results in increased negative regulation of cell population proliferation, in HeLa Cells (PMID 23892893)
- the compound results in increased negative regulation of mitotic cell cycle, in Pancreas, Cell Line, Tumor (PMID 29693262)
- the compound results in increased positive regulation of apoptotic process, in Pancreas, Cell Line, Tumor (PMID 29693262)
- the compound results in increased positive regulation of cell death, in Colon, HCT116 Cells (PMID 23892893)
- the compound inhibits the reaction [IL6 protein results in increased positive regulation of cell population proliferation], in Pancreas, Cell Line, Tumor (PMID 29693262)
- the compound results in increased positive regulation of endoplasmic reticulum stress-induced intrinsic apoptotic signaling pathway, in Pancreas, Cell Line, Tumor (PMID 29693262)
- the compound results in increased positive regulation of endoplasmic reticulum unfolded protein response, in Colon, HCT116 Cells (PMID 23892893)
- the compound results in decreased viral life cycle, in Skin, Fibroblasts, Cells, Cultured (PMID 28494016)

Compound: NMS-873 (MeSH C000623013)
